Pathway: L-arginine biosynthesis
Organism: Symbiobacterium thermophilum (strain DSM 24528 / JCM 14929 / IAM 14863 / T)

Class: Amino-acid biosynthesis

Regulator: Arginine repressor, gene argR (STH1836), UniProt Q67NC2
  Location: Cytoplasm
  Function: Regulates arginine biosynthesis genes.

Sub-pathway: L-ornithine and N-acetyl-L-glutamate from L-glutamate and N(2)-acetyl-L-ornithine (cyclic)
Step 1 of 1: Arginine biosynthesis bifunctional protein ArgJ, gene argJ (STH2890), UniProt Q67KC5, EC 2.3.1.35, 2.3.1.1
  N(2)-acetyl-L-ornithine + L-glutamate = N-acetyl-L-glutamate + L-ornithine [RHEA:15349]
  L-glutamate + acetyl-CoA = N-acetyl-L-glutamate + CoA + H(+) [RHEA:24292]
  Location: Cytoplasm
  Function: Catalyzes two activities which are involved in the cyclic version of arginine biosynthesis: the synthesis of N-acetylglutamate from glutamate and acetyl-CoA as the acetyl donor, and of ornithine by transacetylation between N(2)-acetylornithine and glutamate.
  Evidence for the pathway: by sequence model

Sub-pathway: N(2)-acetyl-L-ornithine from L-glutamate
Step 1 of 4: Arginine biosynthesis bifunctional protein ArgJ, gene argJ (STH2890), UniProt Q67KC5, EC 2.3.1.35, 2.3.1.1
  N(2)-acetyl-L-ornithine + L-glutamate = N-acetyl-L-glutamate + L-ornithine [RHEA:15349]
  L-glutamate + acetyl-CoA = N-acetyl-L-glutamate + CoA + H(+) [RHEA:24292]
  Location: Cytoplasm
  Function: Catalyzes two activities which are involved in the cyclic version of arginine biosynthesis: the synthesis of N-acetylglutamate from glutamate and acetyl-CoA as the acetyl donor, and of ornithine by transacetylation between N(2)-acetylornithine and glutamate.
  Evidence for the pathway: by sequence model
Step 2 of 4: Acetylglutamate kinase, gene argB (STH2882), UniProt Q67KD3, EC 2.7.2.8
  N-acetyl-L-glutamate + ATP = N-acetyl-L-glutamyl 5-phosphate + ADP [RHEA:14629]
  Location: Cytoplasm
  Evidence for the pathway: by sequence model
Step 3 of 4: N-acetyl-gamma-glutamyl-phosphate reductase, gene argC (STH2892), UniProt Q67KC3, EC 1.2.1.38
  N-acetyl-L-glutamate 5-semialdehyde + phosphate + NADP(+) = N-acetyl-L-glutamyl 5-phosphate + NADPH + H(+) [RHEA:21588]
  Location: Cytoplasm
  Function: Catalyzes the NADPH-dependent reduction of N-acetyl-5-glutamyl phosphate to yield N-acetyl-L-glutamate 5-semialdehyde.
  Evidence for the pathway: by sequence model

Sub-pathway: carbamoyl phosphate from bicarbonate
Step 1 of 1: Carbamoyl phosphate synthase small chain, gene carA (STH1203), UniProt Q67Q55, EC 6.3.5.5
  hydrogencarbonate + L-glutamine + 2 ATP + H2O = carbamoyl phosphate + L-glutamate + 2 ADP + phosphate + 2 H(+) [RHEA:18633]
  L-glutamine + H2O = L-glutamate + NH4(+) [RHEA:15889]
  Function: Small subunit of the glutamine-dependent carbamoyl phosphate synthetase (CPSase). CPSase catalyzes the formation of carbamoyl phosphate from the ammonia moiety of glutamine, carbonate, and phosphate donated by ATP, constituting the first step of 2 biosynthetic pathways, one leading to arginine and/or urea and the other to pyrimidine nucleotides. The small subunit (glutamine amidotransferase) binds and cleaves glutamine to supply the large subunit with the substrate ammonia.
  Evidence for the pathway: by sequence model
Step 1 of 1: Carbamoyl phosphate synthase large chain, gene carB (STH1204), UniProt Q67Q54, EC 6.3.4.16, 6.3.5.5
  hydrogencarbonate + L-glutamine + 2 ATP + H2O = carbamoyl phosphate + L-glutamate + 2 ADP + phosphate + 2 H(+) [RHEA:18633]
  hydrogencarbonate + NH4(+) + 2 ATP = carbamoyl phosphate + 2 ADP + phosphate + 2 H(+) [RHEA:18029]
  Cofactors: Mg(2+), Mn(2+)
  Function: Large subunit of the glutamine-dependent carbamoyl phosphate synthetase (CPSase). CPSase catalyzes the formation of carbamoyl phosphate from the ammonia moiety of glutamine, carbonate, and phosphate donated by ATP, constituting the first step of 2 biosynthetic pathways, one leading to arginine and/or urea and the other to pyrimidine nucleotides. The large subunit (synthetase) binds the substrates ammonia (free or transferred from glutamine from the small subunit), hydrogencarbonate and ATP and carries out an ATP-coupled ligase reaction, activating hydrogencarbonate by forming carboxy phosphate which reacts with ammonia to form carbamoyl phosphate.
  Evidence for the pathway: by sequence model

Sub-pathway: L-arginine from L-ornithine and carbamoyl phosphate
Step 1 of 3: Ornithine carbamoyltransferase, gene argF (STH3019), UniProt Q67JZ8, EC 2.1.3.3
  carbamoyl phosphate + L-ornithine = L-citrulline + phosphate + H(+) [RHEA:19513]
  Location: Cytoplasm
  Evidence for the pathway: by sequence model
Step 2 of 3: Argininosuccinate synthase, gene argG (STH2874), UniProt Q67KE1, EC 6.3.4.5
  L-citrulline + L-aspartate + ATP = 2-(N(omega)-L-arginino)succinate + AMP + diphosphate + H(+) [RHEA:10932]
  Location: Cytoplasm
  Evidence for the pathway: by sequence model
Step 3 of 3: Argininosuccinate lyase, gene argH (STH486), UniProt Q67S72, EC 4.3.2.1
  2-(N(omega)-L-arginino)succinate = fumarate + L-arginine [RHEA:24020]
  Location: Cytoplasm
  Evidence for the pathway: by sequence model
